Functional roles, each with the reactions it catalyses.

Cytosine deaminase (EC 3.5.4.1)
  rxn00717: H2O + H+ + Cytosine => NH3 + Uracil
  rxn01025: H2O + H+ + 5-Methylcytosine => NH3 + Thymine

Name of this SEED subsystem: Creatine and Creatinine Degradation
Class: Amino Acids and Derivatives